Organism: Salmonella paratyphi C (strain RKS4594)

Member: Nucleoside diphosphate kinase, gene ndk (SPC_1128), UniProt C0PYM7, EC 2.7.4.6
  dZDP + ATP = dZTP + ADP [RHEA:67644]
  a 2'-deoxyribonucleoside 5'-diphosphate + ATP = a 2'-deoxyribonucleoside 5'-triphosphate + ADP [RHEA:44640]
  a ribonucleoside 5'-diphosphate + ATP = a ribonucleoside 5'-triphosphate + ADP [RHEA:18113]
  Cofactors: Mg(2+)
  Location: Cytoplasm
  Function: Major role in the synthesis of nucleoside triphosphates other than ATP. The ATP gamma phosphate is transferred to the NDP beta phosphate via a ping-pong mechanism, using a phosphorylated active-site intermediate.
  Function: (Microbial infection) Catalyzes the phosphorylation of dZDP to dZTP, when the bacterium is infected by a phage that produces the substrate for the synthesis of dZTP (2- amino-2'-deoxyadenosine 5'-triphosphate), which is then used by the phage as a DNA polymerase substrate.
  Evidence for the pathway: by similarity

Pathway: Purine metabolism in Salmonella paratyphi C (strain RKS4594).
